MNXR167452: reaction in the MetaNetX namespace

Reaction: 1,2,3-tri-(9Z-octadecenoyl)-glycerol (MNXM1107758) + H2O (WATER) = (9Z)-octadecenoate (MNXM1364393) + H(+) (MNXM1) + 1,2-di-(9Z-octadecenoyl)-glycerol (MNXM5401)
Mass and charge balanced.
Compounds:
- 1,2,3-tri-(9Z-octadecenoyl)-glycerol (MNXM1107758; chebi:53753), C57H104O6, charge 0, SMILES CCCCCCCC/C=C\CCCCCCCC(=O)OCC(COC(=O)CCCCCCC/C=C\CCCCCCCC)OC(=O)CCCCCCC/C=C\CCCCCCCC
- H2O (WATER; mnx:WATER), H2O, charge 0, SMILES [H]O[H]
- (9Z)-octadecenoate (MNXM1364393; chebi:30823), C18H33O2, charge -1, SMILES CCCCCCCC/C=C\CCCCCCCC(=O)[O-]
- H(+) (MNXM1; mnx:PROTON), H, charge 1, SMILES [H+]
- 1,2-di-(9Z-octadecenoyl)-glycerol (MNXM5401; chebi:52323), C39H72O5, charge 0, SMILES CCCCCCCC/C=C\CCCCCCCC(=O)OCC(CO)OC(=O)CCCCCCC/C=C\CCCCCCCC

The same reaction in each source database:
- Rhea 38379: 1,2-di-(9Z-octadecenoyl)-glycerol + (9Z)-octadecenoate + H(+) = 1,2,3-tri-(9Z-octadecenoyl)-glycerol + H2O
